Organism: Orientia tsutsugamushi (strain Ikeda) (Rickettsia tsutsugamushi)

Member: Phospho-N-acetylmuramoyl-pentapeptide-transferase, gene mraY (OTT_1872), UniProt B3CVD3, EC 2.7.8.13
  UDP-N-acetyl-alpha-D-muramoyl-L-alanyl-gamma-D-glutamyl-meso-2,6-diaminopimeloyl-D-alanyl-D-alanine + di-trans,octa-cis-undecaprenyl phosphate = di-trans,octa-cis-undecaprenyl diphospho-N-acetyl-alpha-D-muramoyl-L-alanyl-D-glutamyl-meso-2,6-diaminopimeloyl-D-alanyl-D-alanine + UMP [RHEA:28386]
  Cofactors: Mg(2+)
  Location: Cell inner membrane; Multi-pass membrane protein
  Evidence for the pathway: by sequence model
Member: UDP-N-acetylglucosamine 1-carboxyvinyltransferase, gene murA (OTT_0906), UniProt B3CSG3, EC 2.5.1.7
  phosphoenolpyruvate + UDP-N-acetyl-alpha-D-glucosamine = UDP-N-acetyl-3-O-(1-carboxyvinyl)-alpha-D-glucosamine + phosphate [RHEA:18681]
  Location: Cytoplasm
  Function: Cell wall formation. Adds enolpyruvyl to UDP-N-acetylglucosamine.
  Evidence for the pathway: by sequence model
Member: UDP-N-acetylenolpyruvoylglucosamine reductase, gene murB (OTT_0948), UniProt B3CSQ9, EC 1.3.1.98
  UDP-N-acetyl-alpha-D-muramate + NADP(+) = UDP-N-acetyl-3-O-(1-carboxyvinyl)-alpha-D-glucosamine + NADPH + H(+) [RHEA:12248]
  Cofactors: FAD
  Location: Cytoplasm
  Evidence for the pathway: by sequence model
Member: UDP-N-acetylglucosamine--N-acetylmuramyl-(pentapeptide) pyrophosphoryl-undecaprenol N-acetylglucosamine transferase, gene murG (OTT_0675), UniProt B3CRE9, EC 2.4.1.227
  di-trans,octa-cis-undecaprenyl diphospho-N-acetyl-alpha-D-muramoyl-L-alanyl-D-glutamyl-meso-2,6-diaminopimeloyl-D-alanyl-D-alanine + UDP-N-acetyl-alpha-D-glucosamine = di-trans,octa-cis-undecaprenyl diphospho-[N-acetyl-alpha-D-glucosaminyl-(1->4)]-N-acetyl-alpha-D-muramoyl-L-alanyl-D-glutamyl-meso-2,6-diaminopimeloyl-D-alanyl-D-alanine + UDP + H(+) [RHEA:31227]
  Location: Cell inner membrane; Peripheral membrane protein; Cytoplasmic side
  Function: Cell wall formation. Catalyzes the transfer of a GlcNAc subunit on undecaprenyl-pyrophosphoryl-MurNAc-pentapeptide (lipid intermediate I) to form undecaprenyl-pyrophosphoryl-MurNAc-(pentapeptide)GlcNAc (lipid intermediate II).
  Evidence for the pathway: by sequence model

Pathway: peptidoglycan biosynthesis (cell wall biogenesis) in Orientia tsutsugamushi (strain Ikeda) (Rickettsia tsutsugamushi).
